# REST-CoREST-mSIN3A complex

Organism: Homo sapiens
Source: CORUM
Cell line: HEK-293 cells,
Purification: anti tag coimmunoprecipitation
Reference: PMID 10734093

The REST-mSin3A association involves the NH(2)-terminal repressor domain of REST and the paired amphipathic helix 2 domain of mSin3A. REST forms complexes with endogenous mSin3A in mammalian cells, and both mSin3A and CoREST interact with REST in intact mammalian cells.

Subunits (3):
- RCOR1 (REST corepressor 1): REST corepressor 1
- REST (RE1 silencing transcription factor): RE1-silencing transcription factor
- SIN3A (SIN3 transcription regulator family member A): Paired amphipathic helix protein Sin3a

Functions: nucleus; nervous system development; neurogenesis; neuron differentiation; negative regulation of DNA-templated transcription; generation of neurons
